KLHL22: innate immunity interactions
Curated in InnateDB. Organism: Homo sapiens.

- KLHL22 interacts with CUL3 (physical association). affinity chromatography technology, PMID 17543862; affinity chromatography technology, PMID 21145461; affinity chromatography technology, PMID 19295130; anti tag coimmunoprecipitation, epithelial cell, embryonic kidney cell line, PMID 21145461; affinity chromatography technology, PMID 19995937